Organism: Homo sapiens
Source: CORUM
Cell line: primary neurons
Purification: coimmunoprecipitation
Reference: PMID 19706893

Subunits (3):
- NDFIP1 (Nedd4 family interacting protein 1): NEDD4 family-interacting protein 1
- NEDD4L (NEDD4 like E3 ubiquitin protein ligase): E3 ubiquitin-protein ligase NEDD4-like
- SLC11A2 (solute carrier family 11 member 2): Natural resistance-associated macrophage protein 2

Complex: NDFIP1-NEDD4L-SLC11A2 complex
Synonyms: NDFIP1-NEDD4–2-DMT1 complex
Functions: response to iron ion; protein ubiquitination; metal ion transport; response to cobalt ion
